Organism: Homo sapiens
Source: OmniPath curated transcription factor targets

Targets, with the resources that list them (2):
- MMP9 (matrix metallopeptidase 9): TRRUST; PMID 19724058
- MYL9 (myosin light chain 9): TRRUST; PMID 19724058

Transcription factor: MAL (mal, T cell differentiation protein (MAL blood group))
